Pathway: peptidoglycan biosynthesis
Organism: Thermotoga maritima (strain ATCC 43589 / DSM 3109 / JCM 10099 / NBRC 100826 / MSB8)

Class: Cell wall biogenesis

Member: Lysine racemase, gene TM_1597, UniProt Q9X1T3, EC 5.1.1.5, 5.1.1.12
  L-lysine = D-lysine [RHEA:22864] PMID:30548096
  L-ornithine = D-ornithine [RHEA:11584] PMID:30548096
  Cofactors: pyridoxal 5'-phosphate
  Evidence for the pathway: curator inference (PMID:30548096)
Member: L-alanine/L-glutamate racemase, gene aar (TM_1270), UniProt Q9X0Z7, EC 5.1.1.1, 5.1.1.3
  L-alanine => D-alanine [RHEA:20249] PMID:28640457
  L-glutamate => D-glutamate [RHEA:12813] PMID:28640457
  L,L-cystathionine + H2O = L-homocysteine + pyruvate + NH4(+) [RHEA:13965] PMID:28640457
  Cofactors: pyridoxal 5'-phosphate
  Function: Catalyzes the racemization of L-alanine to D-alanine, and of L-glutamate to D-glutamate. The activity is low, but likely physiological since T.maritima lacks canonical alr and murI genes, while D-alanine and D-glutamate are essential components of peptidoglycan. Also displays a more efficient cystathionine beta-lyase (CBL) activity, cleaving cystathionine to homocysteine and pyruvate; however, this reaction does not seem to be physiologically relevant since T.maritima possesses an O-acetyl-homoserine thiolase (MetY) that bypasses the need of CBL for methionine biosynthesis. Is not able to produce cystathionine, using either O-acetylhomoserine or O-succinylhomoserine, plus L-cysteine as substrates, and thus does not possess cystathionine gamma-synthase (CGS) activity.
  Evidence for the pathway: curator inference (PMID:28640457)
Member: D-alanine--D-alanine ligase, gene ddl (TM_0259), UniProt P46805, EC 6.3.2.4
  2 D-alanine + ATP = D-alanyl-D-alanine + ADP + phosphate + H(+) [RHEA:11224]
  Cofactors: Mg(2+), Mn(2+)
  Location: Cytoplasm
  Evidence for the pathway: by sequence model
Member: Phospho-N-acetylmuramoyl-pentapeptide-transferase, gene mraY (TM_0235), UniProt Q9WY77, EC 2.7.8.13
  UDP-N-acetyl-alpha-D-muramoyl-L-alanyl-gamma-D-glutamyl-meso-2,6-diaminopimeloyl-D-alanyl-D-alanine + di-trans,octa-cis-undecaprenyl phosphate = di-trans,octa-cis-undecaprenyl diphospho-N-acetyl-alpha-D-muramoyl-L-alanyl-D-glutamyl-meso-2,6-diaminopimeloyl-D-alanyl-D-alanine + UMP [RHEA:28386]
  Cofactors: Mg(2+)
  Location: Cell inner membrane; Multi-pass membrane protein
  Function: Catalyzes the initial step of the lipid cycle reactions in the biosynthesis of the cell wall peptidoglycan: transfers peptidoglycan precursor phospho-MurNAc-pentapeptide from UDP-MurNAc-pentapeptide onto the lipid carrier undecaprenyl phosphate, yielding undecaprenyl-pyrophosphoryl-MurNAc-pentapeptide, known as lipid I.
  Evidence for the pathway: by sequence model
Member: UDP-N-acetylglucosamine 1-carboxyvinyltransferase, gene murA (TM_0108), UniProt Q9WXW3, EC 2.5.1.7
  phosphoenolpyruvate + UDP-N-acetyl-alpha-D-glucosamine = UDP-N-acetyl-3-O-(1-carboxyvinyl)-alpha-D-glucosamine + phosphate [RHEA:18681]
  Location: Cytoplasm
  Function: Cell wall formation. Adds enolpyruvyl to UDP-N-acetylglucosamine.
  Evidence for the pathway: by sequence model
Member: UDP-N-acetylenolpyruvoylglucosamine reductase, gene murB (TM_1714), UniProt Q9X239, EC 1.3.1.98
  UDP-N-acetyl-alpha-D-muramate + NADP(+) = UDP-N-acetyl-3-O-(1-carboxyvinyl)-alpha-D-glucosamine + NADPH + H(+) [RHEA:12248]
  Cofactors: FAD
  Location: Cytoplasm
Member: UDP-N-acetylmuramate--L-alanine ligase, gene murC (TM_0231), UniProt Q9WY73, EC 6.3.2.8
  UDP-N-acetyl-alpha-D-muramate + L-alanine + ATP = UDP-N-acetyl-alpha-D-muramoyl-L-alanine + ADP + phosphate + H(+) [RHEA:23372]
  Location: Cytoplasm
  Function: Cell wall formation.
Member: UDP-N-acetylmuramoylalanine--D-glutamate ligase, gene murD (TM_0234), UniProt Q9WY76, EC 6.3.2.9
  UDP-N-acetyl-alpha-D-muramoyl-L-alanine + D-glutamate + ATP = UDP-N-acetyl-alpha-D-muramoyl-L-alanyl-D-glutamate + ADP + phosphate + H(+) [RHEA:16429]
  Location: Cytoplasm
  Evidence for the pathway: by sequence model
Member: UDP-N-acetylmuramoyl-L-alanyl-D-glutamate--LD-lysine ligase, gene murE (TM_0237), UniProt Q9WY79, EC 6.3.2.37, 6.3.2.7
  UDP-N-acetyl-alpha-D-muramoyl-L-alanyl-D-glutamate + L-lysine + ATP = UDP-N-acetyl-alpha-D-muramoyl-L-alanyl-gamma-D-glutamyl-L-lysine + ADP + phosphate + H(+) [RHEA:17969] PMID:16595662
  UDP-N-acetyl-alpha-D-muramoyl-L-alanyl-D-glutamate + D-lysine + ATP = N(6)-(UDP-N-acetyl-alpha-D-muramoyl-L-alanyl-gamma-D-glutamyl)-D-lysine + ADP + phosphate + H(+) [RHEA:25273] PMID:16595662
  Location: Cytoplasm
  Function: Catalyzes the addition of both L- and D-lysine to the nucleotide precursor UDP-N-acetylmuramoyl-L-alanyl-D-glutamate (UMAG) in the biosynthesis of bacterial cell-wall peptidoglycan. Is also able to use meso-diaminopimelate as the amino acid substrate in vitro, although much less efficiently.
Member: UDP-N-acetylglucosamine--N-acetylmuramyl-(pentapeptide) pyrophosphoryl-undecaprenol N-acetylglucosamine transferase, gene murG (TM_0232), UniProt Q9WY74, EC 2.4.1.227
  di-trans,octa-cis-undecaprenyl diphospho-N-acetyl-alpha-D-muramoyl-L-alanyl-D-glutamyl-meso-2,6-diaminopimeloyl-D-alanyl-D-alanine + UDP-N-acetyl-alpha-D-glucosamine = di-trans,octa-cis-undecaprenyl diphospho-[N-acetyl-alpha-D-glucosaminyl-(1->4)]-N-acetyl-alpha-D-muramoyl-L-alanyl-D-glutamyl-meso-2,6-diaminopimeloyl-D-alanyl-D-alanine + UDP + H(+) [RHEA:31227]
  Location: Cell inner membrane; Peripheral membrane protein; Cytoplasmic side
  Function: Cell wall formation. Catalyzes the transfer of a GlcNAc subunit on undecaprenyl-pyrophosphoryl-MurNAc-pentapeptide (lipid intermediate I) to form undecaprenyl-pyrophosphoryl-MurNAc-(pentapeptide)GlcNAc (lipid intermediate II).
  Evidence for the pathway: by sequence model
Member: Probable lipid II flippase MurJ, gene murJ (TM_0086), UniProt Q9WXU1
  Location: Cell inner membrane; Multi-pass membrane protein
  Function: Involved in peptidoglycan biosynthesis. Transports lipid-linked peptidoglycan precursors from the inner to the outer leaflet of the cytoplasmic membrane.
  Evidence for the pathway: by sequence model
